Compound: Safrole
KEGG compound C10490

Properties:
Formula: C10H10O2
Exact mass: 162.0681
Mol weight: 162.18

Cross-references:
CAS: 94-59-7
PubChem: 12673
ChEBI: 8994
KNApSAcK: C00002771
J-GLOBAL: J3.946B
